AMP biosynthesis via de novo pathway in Campylobacter curvus (strain 525.92)

Class: Purine metabolism

Sub-pathway: AMP from IMP
Step 1 of 2: Adenylosuccinate synthetase, gene purA (Ccur92_15960), UniProt A7H0A8, EC 6.3.4.4
  IMP + L-aspartate + GTP = N(6)-(1,2-dicarboxyethyl)-AMP + GDP + phosphate + 2 H(+) [RHEA:15753]
  Cofactors: Mg(2+)
  Location: Cytoplasm
  Evidence for the pathway: by sequence model
